RPL37B (SGD:S000002908)
GO-CAM causal activity model. Organism: Saccharomyces cerevisiae S288C.

Annotated activities:
- RPL37B acts in cleavage in ITS2 between 5.8S rRNA and LSU-rRNA of tricistronic rRNA transcript (SSU-rRNA, 5.8S rRNA, LSU-rRNA) [PMID 23268442]
- RPL37B acts in cytoplasmic translation [PMID 11983894]
- RPL37B has structural constituent of ribosome [PMID 11983894]
- RPL37B has zinc ion binding [PMID 30358795]
Other statements:
- RPL37B (part of cytosolic large ribosomal subunit) [PMID 11983894]
- RPL37B (part of preribosome, large subunit precursor) [PMID 23268442]